Caption: Approaches used to design toxicity sensors and arrays. (a) Polyion-DNA-enzyme film formation by the layer-by-layer method. (b) Example of a pathway of molecular bioactivation leading to a toxic metabolite that reacts with DNA. Abbreviations: CE-LIF, capillary electrophoresis–laser-induced fluorescence; cyt, cytochrome; ECL, electrochemiluminescence; LC-MS, liquid chromatography–mass spectrometry.
Paper: Metabolic Toxicity Screening Using Electrochemiluminescence Arrays Coupled with Enzyme-DNA Biocolloid Reactors and Liquid Chromatography–Mass Spectrometry. Eli G. Hvastkovs, et al. Annu Rev Anal Chem (Palo Alto Calif). ;5(1):79-105. PMC3399491, F3
Pathway figure: Approaches used to design toxicity sensors and arrays
